One subsystem of iWFL_1372, a genome-scale metabolic model of Escherichia coli W: 15 reactions and 13 genes.

reaction | equation | compartment | EC | gene rule | PMID
1-deoxy-d-xyluose transport | 1-deoxy-D-xylulose [extracellular space] <=> 1-deoxy-D-xylulose [periplasm] | several | - | ariR or mak | -
Chitobiose transport via PTS | Chitobiose [periplasm] + Phosphoenolpyruvate [cytosol] => Chitobiose-6-phosphate [cytosol] + Pyruvate [cytosol] | several | - | cydC and infA and aat and fliN and fliM | - Closed in the default model.
Octadecenoate transport via proton symport | H+ [periplasm] + Octadecenoate (n-C18:1) [periplasm] => H+ [cytosol] + Octadecenoate (n-C18:1) [cytosol] | several | - | vacJ | -
Glycine betaine transport via proton symport (periplasm) | Glycine betaine [periplasm] + H+ [periplasm] <=> Glycine betaine [cytosol] + H+ [cytosol] | several | - | ybbC | -
Nicotinamide riboside transport | N Ribosylnicotinamide [periplasm] => N Ribosylnicotinamide [cytosol] | several | - | yqeH | -
Hexadecanoate transport via proton symport | H+ [periplasm] + Hexadecanoate (n-C16:0) [periplasm] => H+ [cytosol] + Hexadecanoate (n-C16:0) [cytosol] | several | - | wzb | -
Octadecanoate transport via proton symport | H+ [periplasm] + Octadecanoate (n-C18:0) [periplasm] => H+ [cytosol] + Octadecanoate (n-C18:0) [cytosol] | several | - | vacJ | -
L-gulonate transport | L-gulonate [extracellular space] <=> L-gulonate [periplasm] | several | - | ariR or mak | -
Tetradecanoate transport via proton symport | H+ [periplasm] + Tetradecanoate (n-C14:0) [periplasm] => H+ [cytosol] + Tetradecanoate (n-C14:0) [cytosol] | several | - | wcaB | -
Dodecanoate transport via proton symport | Dodecanoate (n-C12:0) [periplasm] + H+ [periplasm] => Dodecanoate (n-C12:0) [cytosol] + H+ [cytosol] | several | - | wcaB | -
Myo-inositol transport | H+ [periplasm] + Myo-Inositol [periplasm] => H+ [cytosol] + Myo-Inositol [cytosol] | several | - | - | -
Inositol transport in via proton symport | H+ [extracellular space] + Myo-Inositol [extracellular space] <=> H+ [cytosol] + Myo-Inositol [cytosol] | several | - | - | -
Tricarballylate transport into periplasm | Tricarballylate [extracellular space] => Tricarballylate [periplasm] | several | - | - | -
L-leucine transport in via sodium symport | L-Leucine [periplasm] + Sodium [periplasm] <=> L-Leucine [cytosol] + Sodium [cytosol] | several | - | ymdE | -
4-hydroxy-L-threonine transport | 4-Hydroxy-L-threonine [extracellular space] <=> 4-Hydroxy-L-threonine [periplasm] | several | - | ariR or mak | -

Genes: ariR, mak, cydC, infA, aat, fliN, fliM, vacJ, ybbC, yqeH, wzb, wcaB, ymdE

Subsystem: Transport